Pathway figure: HBV-miR-3 activation of innate immunity to restrain HBV replication
Paper: An HBV-encoded miRNA activates innate immunity to restrict HBV replication. Xiaoqing Zhao, et al. J Mol Cell Biol. 2020 Apr;12(4):263-276. PMC7232129, F7
Candidate Homo sapiens genes, from OCR of the figure and alias matching: STAT1, MX1, OAS1, IFIT3, IFIT2, IFNAR1

Caption: Diagram of the HBV-miR-3 activation of innate immunity to restrain HBV replication. (A) An HBV-encoded miRNA (HBV-miR-3) decreases the expression of SOCS5 in hepatocytes, leading to activation of the JAK/STAT pathway, thus initiating the transcription of hundreds of IFN-stimulated response element (ISRE) and enhancing the IFN-induced anti-HBV effect. (B) HBV-miR-3 activates the STAT1 signaling pathway by downregulating SOCS5 and thus promotes macrophage differentiation into the M1 type, which allows the elimination of physiologically aging, infected, or cancerous cells. (C) In M1 macrophages, HBV-miR-3 promotes EGFR expression by inhibiting SOCS5, thereby regulating IL-6 secretion and inhibiting HBV replication.
